Organism: Homo sapiens

Receptors in cell-cell communication lists:
CCR10 (C-C chemokine receptor type 10): listed by CellCall (via LIANA), CellChatDB (via LIANA), CellChatDB v2, CellPhoneDB (via LIANA), CellPhoneDB v5, CellTalkDB, Cellinker (via LIANA), ConnectomeDB2025, Guide to Pharmacology (via LIANA), HPMR (via LIANA), ICELLNET (via LIANA), ICELLNET v2, Kirouac 2010 (via LIANA), LIANA consensus, LRdb, NicheNet v1, NicheNet v2, OmniPath ligrecextra, Pavlicev 2017, Qiao 2014, Ramilowski 2015, connectomeDB2020, iTALK; CCL signalling; secreted signaling; KEGG: hsa04060; Signaling by Chemokines; ligand-receptor; Chemokine: CC; secreted ligand; literature supported; stimulation; cytokine; PMID 24218476, 22633458, 11821900, 12718728, 10725697, 10725696, 10781587
ACKR2 (Atypical chemokine receptor 2): listed by CellPhoneDB (via LIANA), CellTalkDB, Cellinker (via LIANA), LIANA consensus, LRdb, NicheNet v1, NicheNet v2, OmniPath ligrecextra, Ramilowski 2015, connectomeDB2020, iTALK; secreted ligand; literature supported; predicted; cytokine; PMID 10725697, 11821900, 10725696
ADRA2A (Alpha-2A adrenergic receptor): listed by CellTalkDB, LIANA consensus, LRdb, NicheNet v1, NicheNet v2, OmniPath ligrecextra; predicted; PMID 32196115
CCR2 (C-C chemokine receptor type 2): listed by CellCall (via LIANA), CellChatDB (via LIANA), CellChatDB v2, LIANA consensus, NicheNet v1, OmniPath ligrecextra; CCL signalling; secreted signaling; KEGG: hsa04060; predicted; stimulation
CCR3 (C-C chemokine receptor type 3): listed by CellCall (via LIANA), CellChatDB (via LIANA), CellChatDB v2, LIANA consensus, NicheNet v1, OmniPath ligrecextra; CCL signalling; secreted signaling; KEGG: hsa04060; predicted; stimulation
GRM7 (Metabotropic glutamate receptor 7): listed by CellTalkDB, LIANA consensus, LRdb, NicheNet v1, NicheNet v2, OmniPath ligrecextra; predicted; PMID 32196115
MTNR1A (Melatonin receptor type 1A): listed by CellTalkDB, LIANA consensus, LRdb, NicheNet v1, NicheNet v2, OmniPath ligrecextra; predicted; PMID 32196115
ACKR3 (Atypical chemokine receptor 3): listed by NicheNet v1; predicted
ACKR4 (Atypical chemokine receptor 4): listed by NicheNet v1; predicted
ADORA1 (Adenosine receptor A1): listed by NicheNet v1; predicted
ADORA3 (Adenosine receptor A3): listed by NicheNet v1; predicted
ADRA2B (Alpha-2B adrenergic receptor): listed by NicheNet v1; predicted
ADRA2C (Alpha-2C adrenergic receptor): listed by NicheNet v1; predicted
AGTR2 (Type-2 angiotensin II receptor): listed by NicheNet v1; predicted
APLNR (Apelin receptor): listed by NicheNet v1; predicted
BDKRB1 (B1 bradykinin receptor): listed by NicheNet v1; predicted
BDKRB2 (B2 bradykinin receptor): listed by NicheNet v1; predicted
C3AR1 (C3a anaphylatoxin chemotactic receptor): listed by NicheNet v1; predicted
C5AR1 (C5a anaphylatoxin chemotactic receptor 1): listed by NicheNet v1; predicted
CASR (Extracellular calcium-sensing receptor): listed by NicheNet v1; predicted
CCBP2: listed by Qiao 2014
CCR1 (C-C chemokine receptor type 1): listed by NicheNet v1; predicted
CCR4 (C-C chemokine receptor type 4): listed by NicheNet v1; predicted
CCR5 (C-C chemokine receptor type 5): listed by NicheNet v1; predicted
CCR6 (C-C chemokine receptor type 6): listed by NicheNet v1; predicted
CCR7 (C-C chemokine receptor type 7): listed by NicheNet v1; predicted
CCR8 (C-C chemokine receptor type 8): listed by NicheNet v1; predicted
CCR9 (C-C chemokine receptor type 9): listed by NicheNet v1; predicted
CHRM2 (Muscarinic acetylcholine receptor M2): listed by NicheNet v1; predicted
CHRM4 (Muscarinic acetylcholine receptor M4): listed by NicheNet v1; predicted
CNR1 (Cannabinoid receptor 1): listed by NicheNet v1; predicted
CNR2 (Cannabinoid receptor 2): listed by NicheNet v1; predicted
CXCR1 (C-X-C chemokine receptor type 1): listed by NicheNet v1; predicted
CXCR2 (C-X-C chemokine receptor type 2): listed by NicheNet v1; predicted
CXCR3 (C-X-C chemokine receptor type 3): listed by NicheNet v1; predicted
CXCR4 (C-X-C chemokine receptor type 4): listed by NicheNet v1; predicted
CXCR5 (C-X-C chemokine receptor type 5): listed by NicheNet v1; predicted
CXCR6 (C-X-C chemokine receptor type 6): listed by NicheNet v1; predicted
DRD2 (Dopamine receptor D2): listed by NicheNet v1; predicted
DRD3 (Dopamine receptor D3): listed by NicheNet v1; predicted
DRD4 (Dopamine receptor D4): listed by NicheNet v1; predicted
FPR1 (N-formyl peptide receptor 1): listed by NicheNet v1; predicted
FPR2 (N-formyl peptide receptor 2): listed by NicheNet v1; predicted
GABBR1 (Gamma-aminobutyric acid type B receptor subunit 1): listed by NicheNet v1; predicted
GABBR2 (Gamma-aminobutyric acid type B receptor subunit 2): listed by NicheNet v1; predicted
GALR1 (Galanin receptor type 1): listed by NicheNet v1; predicted
GALR2 (Galanin receptor type 2): listed by NicheNet v1; predicted
GALR3 (Galanin receptor type 3): listed by NicheNet v1; predicted
GPER1 (G protein-coupled estrogen receptor 1): listed by NicheNet v1; predicted
GPR17 (Uracil nucleotide/cysteinyl leukotriene receptor): listed by NicheNet v1; predicted
GPR18 (N-arachidonyl glycine receptor): listed by NicheNet v1; predicted
GPR55 (G protein-coupled receptor 55): listed by NicheNet v1; predicted
GRM2 (Metabotropic glutamate receptor 2): listed by NicheNet v1; predicted
GRM3 (Metabotropic glutamate receptor 3): listed by NicheNet v1; predicted
GRM4 (Metabotropic glutamate receptor 4): listed by NicheNet v1; predicted
GRM6 (Metabotropic glutamate receptor 6): listed by NicheNet v1; predicted
GRM8 (Metabotropic glutamate receptor 8): listed by NicheNet v1; predicted
HCAR1 (Hydroxycarboxylic acid receptor 1): listed by NicheNet v1; predicted
HCAR2 (Hydroxycarboxylic acid receptor 2): listed by NicheNet v1; predicted
HCAR3 (Hydroxycarboxylic acid receptor 3): listed by NicheNet v1; predicted
HRH3 (Histamine H3 receptor): listed by NicheNet v1; predicted
HRH4 (Histamine H4 receptor): listed by NicheNet v1; predicted
HTR1A (5-hydroxytryptamine receptor 1A): listed by NicheNet v1; predicted
HTR1B (5-hydroxytryptamine receptor 1B): listed by NicheNet v1; predicted
HTR1D (5-hydroxytryptamine receptor 1D): listed by NicheNet v1; predicted
HTR1F (5-hydroxytryptamine receptor 1F): listed by NicheNet v1; predicted
HTR5A (5-hydroxytryptamine receptor 5A): listed by NicheNet v1; predicted
LPAR1 (Lysophosphatidic acid receptor 1): listed by NicheNet v1; predicted
LPAR2 (Lysophosphatidic acid receptor 2): listed by NicheNet v1; predicted
LPAR3 (Lysophosphatidic acid receptor 3): listed by NicheNet v1; predicted
LPAR5 (Lysophosphatidic acid receptor 5): listed by NicheNet v1; predicted
MCHR1 (Melanin-concentrating hormone receptor 1): listed by NicheNet v1; predicted
MTNR1B (Melatonin receptor type 1B): listed by NicheNet v1; predicted
NMUR1 (Neuromedin-U receptor 1): listed by NicheNet v1; predicted
NMUR2 (Neuromedin-U receptor 2): listed by NicheNet v1; predicted
NPBWR1 (Neuropeptides B/W receptor type 1): listed by NicheNet v1; predicted
NPY1R (Neuropeptide Y receptor type 1): listed by NicheNet v1; predicted
NPY2R (Neuropeptide Y receptor type 2): listed by NicheNet v1; predicted
NPY4R (Neuropeptide Y receptor type 4): listed by NicheNet v1; predicted
NPY5R (Neuropeptide Y receptor type 5): listed by NicheNet v1; predicted
OPRD1 (Delta-type opioid receptor): listed by NicheNet v1; predicted
OPRK1 (Kappa-type opioid receptor): listed by NicheNet v1; predicted
OPRL1 (Nociceptin receptor): listed by NicheNet v1; predicted
OPRM1 (Mu-type opioid receptor): listed by NicheNet v1; predicted
OXGR1 (2-oxoglutarate receptor 1): listed by NicheNet v1; predicted
P2RY12 (P2Y purinoceptor 12): listed by NicheNet v1; predicted
P2RY13 (P2Y purinoceptor 13): listed by NicheNet v1; predicted
P2RY14 (P2Y purinoceptor 14): listed by NicheNet v1; predicted
P2RY4 (P2Y purinoceptor 4): listed by NicheNet v1; predicted
PTGDR2 (Prostaglandin D2 receptor 2): listed by NicheNet v1; predicted
PTGER3 (Prostaglandin E2 receptor EP3 subtype): listed by NicheNet v1; predicted
RXFP3 (Relaxin-3 receptor 1): listed by NicheNet v1; predicted
RXFP4 (Relaxin-3 receptor 2): listed by NicheNet v1; predicted
S1PR1 (Sphingosine 1-phosphate receptor 1): listed by NicheNet v1; predicted
S1PR2 (Sphingosine 1-phosphate receptor 2): listed by NicheNet v1; predicted
S1PR3 (Sphingosine 1-phosphate receptor 3): listed by NicheNet v1; predicted
S1PR4 (Sphingosine 1-phosphate receptor 4): listed by NicheNet v1; predicted
S1PR5 (Sphingosine 1-phosphate receptor 5): listed by NicheNet v1; predicted
SSTR1 (Somatostatin receptor type 1): listed by NicheNet v1; predicted
SSTR2 (Somatostatin receptor type 2): listed by NicheNet v1; predicted
SSTR3 (Somatostatin receptor type 3): listed by NicheNet v1; predicted
SSTR4 (Somatostatin receptor type 4): listed by NicheNet v1; predicted
SSTR5 (Somatostatin receptor type 5): listed by NicheNet v1; predicted
SUCNR1 (Succinate receptor 1): listed by NicheNet v1; predicted
TAS2R1 (Taste receptor type 2 member 1): listed by NicheNet v1; predicted
TAS2R10 (Taste receptor type 2 member 10): listed by NicheNet v1; predicted
TAS2R13 (Taste receptor type 2 member 13): listed by NicheNet v1; predicted
TAS2R14 (Taste receptor type 2 member 14): listed by NicheNet v1; predicted
TAS2R16 (Taste receptor type 2 member 16): listed by NicheNet v1; predicted
TAS2R3 (Taste receptor type 2 member 3): listed by NicheNet v1; predicted
TAS2R31 (Taste receptor type 2 member 31): listed by NicheNet v1; predicted
TAS2R38 (Taste receptor type 2 member 38): listed by NicheNet v1; predicted
TAS2R39 (Taste receptor type 2 member 39): listed by NicheNet v1; predicted
TAS2R4 (Taste receptor type 2 member 4): listed by NicheNet v1; predicted
TAS2R40 (Taste receptor type 2 member 40): listed by NicheNet v1; predicted
TAS2R41 (Taste receptor type 2 member 41): listed by NicheNet v1; predicted
TAS2R46 (Taste receptor type 2 member 46): listed by NicheNet v1; predicted
TAS2R60 (Taste receptor type 2 member 60): listed by NicheNet v1; predicted
TAS2R7 (Taste receptor type 2 member 7): listed by NicheNet v1; predicted

Ligand: CCL27
Protein name: C-C motif chemokine 27